neohesperidin
Mus musculus, Comparative Toxicogenomics Database, MeSH C546526

Neohesperidin results in increased expression of mRNA:
- Bglap, Bmp2, Ccnd1, Ctnnb1, Dlx5, Jun, Lef1, Myc, Runx2, Spp1, Tcf7 (PMID 34919014)
- Bglap2 (PMID 39067325)

Neohesperidin results in increased expression of protein:
- Bmp2, Ccnd1, Jun, Lef1, Myc, Runx2, Tcf7 (PMID 34919014)
- Sirt1 (PMID 28554169)

Neohesperidin results in decreased expression of mRNA:
- Acp5, Ctsk (PMID 27664516)

Neohesperidin results in decreased methylation of promoter:
- Bmp2 (PMID 34919014)

Neohesperidin affects the localization of protein:
- Ctnnb1 (PMID 34919014)

Interactions in context:
- neohesperidin inhibits the reaction [A mutant form results in increased expression of SCD1 mRNA] (PMID 25620042)
- [neohesperidin co-treated with Dietary Fats] results in increased expression of ACAA2 mRNA (PMID 32759940)
- neohesperidin inhibits the reaction [Dietary Fats results in increased expression of ACACA mRNA] (PMID 32759940)
- neohesperidin inhibits the reaction [Dietary Fats results in decreased expression of ACOX1 mRNA] (PMID 32759940)
- neohesperidin inhibits the reaction [AGT protein results in increased expression of MAPK1 protein] (PMID 32531678)
- neohesperidin inhibits the reaction [AGT protein results in increased expression of MAPK3 protein] (PMID 32531678)
- neohesperidin inhibits the reaction [AGT protein results in increased expression of MYH7 mRNA] (PMID 32531678)
- neohesperidin inhibits the reaction [AGT protein results in increased expression of NOX4 mRNA] (PMID 32531678)
- neohesperidin inhibits the reaction [AGT protein results in increased expression of NPPA mRNA] (PMID 32531678)
- neohesperidin inhibits the reaction [AGT protein results in increased expression of NPPB mRNA] (PMID 32531678)
- DKK1 protein inhibits the reaction [neohesperidin results in increased expression of BGLAP mRNA] (PMID 34919014)
- NOG protein inhibits the reaction [neohesperidin results in increased expression of BGLAP mRNA] (PMID 34919014)
- DKK1 protein inhibits the reaction [neohesperidin results in increased expression of BMP2 mRNA] (PMID 34919014)
- NOG protein inhibits the reaction [neohesperidin results in increased expression of BMP2 mRNA] (PMID 34919014)
- neohesperidin inhibits the reaction [Dietary Fats results in decreased activity of CAT protein] (PMID 32759940)
- neohesperidin inhibits the reaction [Dietary Fats results in decreased expression of CAT mRNA] (PMID 32759940)
- neohesperidin inhibits the reaction [[Azoxymethane co-treated with Dextran Sulfate] results in increased expression of CCL2 mRNA] (PMID 39547268)
- neohesperidin inhibits the reaction [Dietary Fats results in decreased expression of CPT1A mRNA] (PMID 28554169, 32759940)
- DKK1 protein inhibits the reaction [neohesperidin results in increased expression of DLX5 mRNA] (PMID 34919014)
- DKK1 protein inhibits the reaction [neohesperidin results in increased expression of RUNX2 mRNA] (PMID 34919014)
- DKK1 protein inhibits the reaction [neohesperidin results in increased expression of SPP1 mRNA] (PMID 34919014)
- NOG protein inhibits the reaction [neohesperidin results in increased expression of DLX5 mRNA] (PMID 34919014)
- neohesperidin inhibits the reaction [Dietary Fats results in increased expression of FASN mRNA] (PMID 32759940)
- neohesperidin promotes the reaction [Dietary Fats results in increased expression of FGF21 protein] (PMID 28554169)
- neohesperidin inhibits the reaction [Dietary Fats results in increased expression of GPT protein] (PMID 32759940)
- neohesperidin inhibits the reaction [Dietary Fats results in decreased expression of GPX1 mRNA] (PMID 32759940)
- neohesperidin inhibits the reaction [[Azoxymethane co-treated with Dextran Sulfate] results in increased expression of IL1B mRNA] (PMID 39547268)
- neohesperidin inhibits the reaction [[Azoxymethane co-treated with Dextran Sulfate] results in increased expression of IL1B protein] (PMID 39547268)
- neohesperidin inhibits the reaction [Dietary Fats results in increased expression of IL1B mRNA] (PMID 32759940)
- neohesperidin inhibits the reaction [[Azoxymethane co-treated with Dextran Sulfate] results in increased expression of IL6 mRNA] (PMID 39547268)
- neohesperidin inhibits the reaction [[Azoxymethane co-treated with Dextran Sulfate] results in increased expression of IL6 protein] (PMID 39547268)
- neohesperidin inhibits the reaction [Dietary Fats results in increased expression of IL6 mRNA] (PMID 32759940)
- neohesperidin inhibits the reaction [[Azoxymethane co-treated with Dextran Sulfate] results in increased phosphorylation of MAPK1 protein] (PMID 39547268)
- neohesperidin inhibits the reaction [[Azoxymethane co-treated with Dextran Sulfate] results in increased phosphorylation of MAPK3 protein] (PMID 39547268)
- neohesperidin inhibits the reaction [Dietary Fats results in increased expression of MPO protein] (PMID 32759940)
- neohesperidin inhibits the reaction [TNFSF11 protein results in increased expression of and results in increased activity of NFATC1 protein] (PMID 27664516)
- neohesperidin inhibits the reaction [Dietary Fats results in decreased expression of NFE2L2 mRNA] (PMID 32759940)
- neohesperidin inhibits the reaction [TNFSF11 protein results in increased degradation of NFKBIA protein] (PMID 27664516)
- NOG protein inhibits the reaction [neohesperidin results in increased expression of RUNX2 mRNA] (PMID 34919014)
- NOG protein inhibits the reaction [neohesperidin results in increased expression of SPP1 mRNA] (PMID 34919014)
- neohesperidin inhibits the reaction [Dietary Fats results in decreased expression of PDK4 mRNA] (PMID 32759940)
- neohesperidin inhibits the reaction [Dietary Fats results in decreased expression of PPARA mRNA] (PMID 28554169, 32759940)
- neohesperidin inhibits the reaction [Dietary Fats results in decreased expression of PPARA protein] (PMID 28554169)
- [neohesperidin co-treated with Dietary Fats] results in increased expression of PPARGC1A protein (PMID 32759940)
- neohesperidin inhibits the reaction [Dietary Fats results in decreased expression of PPARGC1A mRNA] (PMID 32759940)
- neohesperidin inhibits the reaction [[Azoxymethane co-treated with Dextran Sulfate] results in increased expression of PTGS2 mRNA] (PMID 39547268)
- neohesperidin inhibits the reaction [[Azoxymethane co-treated with Dextran Sulfate] results in increased expression of PTGS2 protein] (PMID 39547268)
- neohesperidin inhibits the reaction [[Azoxymethane co-treated with Dextran Sulfate] results in increased phosphorylation of RELA protein] (PMID 39547268)
- neohesperidin inhibits the reaction [Dietary Fats results in increased expression of SCD1 mRNA] (PMID 32759940)
- neohesperidin inhibits the reaction [Dietary Fats results in decreased expression of SOD1 mRNA] (PMID 32759940)
- neohesperidin inhibits the reaction [Dietary Fats results in increased expression of SREBF1 mRNA] (PMID 28554169, 32759940)
- neohesperidin inhibits the reaction [Dietary Fats results in decreased expression of TFAM mRNA] (PMID 32759940)
- neohesperidin inhibits the reaction [[Azoxymethane co-treated with Dextran Sulfate] results in increased expression of TNF mRNA] (PMID 39547268)
- neohesperidin inhibits the reaction [[Azoxymethane co-treated with Dextran Sulfate] results in increased expression of TNF protein] (PMID 39547268)
- neohesperidin inhibits the reaction [Dietary Fats results in increased expression of TNF mRNA] (PMID 32759940)
- neohesperidin inhibits the reaction [Dietary Fats results in decreased expression of UCP2 mRNA] (PMID 32759940)
- neohesperidin inhibits the reaction [[Azoxymethane co-treated with Dextran Sulfate] results in increased expression of VEGFA protein] (PMID 39547268)

Effects on cell and tissue processes:
- neohesperidin inhibits the reaction [[Dietary Fats affects ATP metabolic process] which results in decreased abundance of Adenosine Triphosphate], in Liver (PMID 32759940)
- neohesperidin inhibits the reaction [[Dietary Fats results in decreased catalase activity] which results in decreased activity of CAT protein], in Liver (PMID 32759940)
- neohesperidin inhibits the reaction [[Dietary Fats affects cholesterol homeostasis] which results in increased abundance of Cholesterol], in Liver (PMID 28554169)
- neohesperidin inhibits the reaction [[Dietary Fats affects cholesterol homeostasis] which results in increased abundance of Cholesterol], in Muscle, Skeletal (PMID 28554169)
- neohesperidin inhibits the reaction [[Dietary Fats affects cholesterol homeostasis] which results in increased abundance of Cholesterol], in Plasma (PMID 28554169)
- neohesperidin inhibits the reaction [[Dietary Fats affects cholesterol metabolic process] which results in increased abundance of Cholesterol], in Serum (PMID 32759940)
- neohesperidin inhibits the reaction [[Dietary Fats affects cholesterol metabolic process] which results in increased abundance of Cholesterol], in Liver (PMID 32759940)
- neohesperidin inhibits the reaction [[Dietary Fats results in increased detection of oxidative stress] which results in decreased abundance of Glutathione], in Liver (PMID 32759940)
- neohesperidin inhibits the reaction [[Dietary Fats results in increased detection of oxidative stress] which results in increased abundance of Malondialdehyde], in Liver (PMID 32759940)
- neohesperidin inhibits the reaction [[Dietary Fats results in increased detection of oxidative stress] which results in increased abundance of Reactive Oxygen Species], in Liver (PMID 32759940)
- neohesperidin inhibits the reaction [[Dietary Fats affects fatty acid metabolic process] which results in increased abundance of Fatty Acids, Nonesterified], in Serum (PMID 32759940)
- neohesperidin inhibits the reaction [[Dietary Fats affects glucose homeostasis] which results in increased abundance of Glucose], in Blood (PMID 28554169)
- neohesperidin inhibits the reaction [AGT protein results in increased inflammatory response], in Heart (PMID 32531678)
- neohesperidin inhibits the reaction [[[Dietary Fats results in increased leukocyte migration involved in inflammatory response] which results in increased neutrophil migration] which results in increased expression of MPO protein], in Liver, Neutrophils (PMID 32759940)
- neohesperidin inhibits the reaction [Dietary Fats results in increased lipid droplet formation], in Liver (PMID 32759940)
- neohesperidin inhibits the reaction [[Dietary Fats affects lipid homeostasis] which results in increased abundance of Lipids], in Liver (PMID 28554169)
- neohesperidin inhibits the reaction [[A mutant form results in increased lipid metabolic process] which results in increased abundance of Lipids], in Liver (PMID 25620042)
- neohesperidin inhibits the reaction [Dietary Fats results in decreased mitochondrial DNA replication], in Liver (PMID 32759940)
- neohesperidin results in increased negative regulation of bone resorption, in Bone and Bones, Bone Marrow, Macrophages (PMID 27664516)
- neohesperidin results in increased negative regulation of osteoclast differentiation, in Bone and Bones, Bone Marrow, Macrophages (PMID 27664516)
- neohesperidin inhibits the reaction [TNFSF11 protein results in increased osteoclast differentiation], in Bone and Bones, Bone Marrow, Macrophages (PMID 27664516)
- neohesperidin inhibits the reaction [[Azoxymethane co-treated with Dextran Sulfate] results in increased positive regulation of angiogenesis], in Colon (PMID 39547268)
- neohesperidin results in increased positive regulation of apoptotic process, in Colon (PMID 39547268)
- neohesperidin inhibits the reaction [[TNFSF11 protein co-treated with CSF1 protein] results in increased positive regulation of bone resorption], in Bone and Bones, Bone Marrow, Macrophages (PMID 27664516)
- neohesperidin results in increased positive regulation of cell migration, in Dental Papilla, Cell Line (PMID 39067325)
- neohesperidin inhibits the reaction [[Azoxymethane co-treated with Dextran Sulfate] results in increased positive regulation of cell population proliferation], in Colon (PMID 39547268)
- neohesperidin results in increased positive regulation of cell population proliferation, in Dental Papilla, Cell Line (PMID 39067325)
- neohesperidin results in increased positive regulation of cell population proliferation, in Tibia, Bone Marrow Cells, Stromal Cells, Cells, Cultured (PMID 34919014)
- neohesperidin inhibits the reaction [TNFSF11 protein results in increased positive regulation of I-kappaB kinase/NF-kappaB signaling], in RAW 264.7 Cells (PMID 27664516)
- neohesperidin inhibits the reaction [[Azoxymethane co-treated with Dextran Sulfate] results in increased positive regulation of macrophage migration], in Colon (PMID 39547268)
- neohesperidin results in increased positive regulation of odontoblast differentiation, in Dental Papilla, Cell Line (PMID 39067325)
- neohesperidin results in increased positive regulation of osteoblast differentiation, in Tibia, Bone Marrow Cells, Stromal Cells, Cells, Cultured (PMID 34919014)
- neohesperidin results in increased positive regulation of tooth mineralization, in Dental Papilla, Cell Line (PMID 39067325)
- neohesperidin inhibits the reaction [[AGT protein affects reactive oxygen species metabolic process] which results in increased abundance of Reactive Oxygen Species], in Heart (PMID 32531678)
- neohesperidin inhibits the reaction [TNFSF11 protein affects regulation of cytosolic calcium ion concentration], in Bone and Bones, Bone Marrow, Macrophages (PMID 27664516)
- neohesperidin inhibits the reaction [Dietary Fats results in decreased superoxide dismutase activity], in Liver (PMID 32759940)
- neohesperidin inhibits the reaction [[Dietary Fats affects triglyceride homeostasis] which results in increased abundance of Triglycerides], in Plasma (PMID 28554169)
- neohesperidin inhibits the reaction [[Dietary Fats affects triglyceride homeostasis] which results in increased abundance of Triglycerides], in Liver (PMID 28554169)
- neohesperidin inhibits the reaction [[Dietary Fats affects triglyceride homeostasis] which results in increased abundance of Triglycerides], in Muscle, Skeletal (PMID 28554169)
- neohesperidin inhibits the reaction [[A mutant form results in increased triglyceride metabolic process] which results in increased abundance of Triglycerides], in Liver (PMID 25620042)
- neohesperidin inhibits the reaction [[Dietary Fats affects triglyceride metabolic process] which results in increased abundance of Triglycerides], in Serum (PMID 32759940)
- neohesperidin inhibits the reaction [[Dietary Fats affects triglyceride metabolic process] which results in increased abundance of Triglycerides], in Liver (PMID 32759940)
